A drug

Properties
  Formula: C54H85N13O15S
  Exact mass: 1187.6009
  Mol weight: 1188.3958
  Source: Eledone aldrovandi

Efficacy
  Stimulant (lachrymal secretion), Vasodilator

This drug is Eledoisin (INN).
KEGG drug D07936

Comment
  Same as: C20029

Cross-references
  CAS: 69-25-0
  PubChem: 96024631
  LigandBox: D07936
  NIKKAJI: J4.865H
